An enzyme class
Reactions measured:
- NAD+ + 3-Isopropylmalate <-> NADH + H+ + 3-Carboxy-4-methyl-2-oxopentanoate
- NAD+ + 3-Isopropylmalate <-> NADH + H+ + CO2 + 4-Methyl-2-oxopentanoate
- NAD+ + 3-Ethylmalate <-> NADH + H+ + CO2 + 2-Oxopentanoate
- NAD+ + 3-tert-Butylmalate <-> NADH + H+ + CO2 + 2-Hydroxy-4,4-dimethylpentanoate

EC 1.1.1.85, 3-isopropylmalate dehydrogenase (SABIO-RK enzyme)
Other names: (2R,3S)-3-isopropylmalate:NAD+ oxidoreductase; beta-isopropylmalic enzyme; beta-isopropylmalate dehydrogenase; threo-Ds-3-isopropylmalate dehydrogenase; 3-carboxy-2-hydroxy-4-methylpentanoate:NAD+ oxidoreductase
Class: Oxidoreductases > Acting on the CH-OH group of donors > With NAD(+) or NADP(+) as acceptor